Organism: Fulvia fulva (Tomato leaf mold) (Passalora fulva)

Sub-pathway: UMP from orotate
Step 2 of 2: Orotidine 5'-phosphate decarboxylase, gene PYR1, UniProt Q9HFV8, EC 4.1.1.23
  orotidine 5'-phosphate + H(+) = UMP + CO2 [RHEA:11596]

Pathway: UMP biosynthesis via de novo pathway (pyrimidine metabolism) in Fulvia fulva (Tomato leaf mold) (Passalora fulva).
